Hypertrophy/hyperplasia, smooth muscle leads to Promotion, mesovarian leiomyomas
Key event relationship 1083, AOP-Wiki
Upstream event: Hypertrophy/hyperplasia, smooth muscle
Downstream event: Promotion, mesovarian leiomyomas

Part of:
- Beta-2 adrenergic agonist activity leading to mesovarian leiomyomas in the rat and mouse (AOP 164)